EC 3.4.21.6: coagulation factor Xa (BRENDA) (part 5 of 18)
Reaction: selective cleavage of Arg-/-Thr and then Arg-/-Ile bonds in prothrombin to form thrombin

Inhibitors (-):
- benzamidine functionally is a common theme in most classes of inhibitors, with many of the most potent compounds requiring two basic functional groups to afford potent inhibition. Reliance on this structural feature may afford difficulty in obtaining inhibitors with acceptable oral absorption and with sufficiant duration of action to qualify as clinical candidates for oral anticoagulant trials; Homo sapiens [Scarborough 1998]
- binding mode of dual specific inhibitors, with a N-methyl-benzimidazole scaffold, of thrombin and factor Xa, overview; Homo sapiens [Nar 2001]
- clinical studies, efficacy and safety of factor Xa inhibitors, overview; Homo sapiens [Imberti 2009]
- design, synthesis, and structure-activity relationship of novel ethylenediamine and phenylenediamine derivatives as factor Xa inhibitors; Homo sapiens [Yoshikawa 2011]
- development of direct FXa inhibitors, overview. Selectivity is a significant issue in the development of factor Xa inhibitors, since several trypsin-like serine proteases play key regulatory roles in the coagulation cascade, among them FVIIa, FIXa, FXa, FXIa, and thrombin; Homo sapiens [Pinto 2010]
- development of phenyltriazolinone inhibitors, X-ray structure analysis and binding structure, overview; Homo sapiens [Quan 2010]
- evaluation of potent and long-acting oral sulfonamidopyrrolidin-2-one factor Xa inhibitors with tetrahydroisoquinoline and benzazepine P4 motifs, overview; Homo sapiens [Watson 2011]
- factor Xa acts as anticoagulants, clinical studies, overview; Homo sapiens [Steffel 2009]
- inhibition mechanism, inhibitor binding; Bos taurus [Sperl 2000]
- inhibition potential of overlapping peptides within the region of amino acids 307-348 of factor Va heavy chain; Homo sapiens [Kalafatis 2002]
- inhibitors of blood coagulation factors Xa and IIa, i.e. PD0313052 and argatroban, synergize to reduce thrombus weight and thrombin generation in vivo and in vitro; Homo sapiens [Gould 2006]
- inhibitory effect, oral bioavailability and pharmakokinetic profile of DPC423 derivatives, overview; Homo sapiens [Pinto 2001]
- neutral groups such as chlorobenzohtiophene or chlorothiophene and basic groups such as benzamidine interact in the S1 pocket through the neutral group whereas the S4 pocket is occupied by the basic moiety; Homo sapiens [Maignan 2000]
- no inhibition by hirudin; Homo sapiens [Borensztajn 2007]
- no inhibition by the Bauhinia variegata trypsin inhibitor BvTI; Homo sapiens [Oliva 2003]
- not affected by NH4+ and Li+; Homo sapiens [Monnaie 2000]
- not inhibited by VGY-000058; Homo sapiens [Ilin 2019]
- potencies of inhibitor molecules and anticoagulant activities, overview; Homo sapiens [Fevig 2006]
- rational design of small-molecule direct fXa inhibitors, synthesis, overview; Homo sapiens [de Candia 2009a]
- structure and property based design of factor Xa pyrrolidin-2-one inhibitors with aminoindane and phenylpyrrolidine P4 motifs, rational design, syntheses and evaluation, overview; Homo sapiens [Young 2011]
- structure-activity relationship, development and synthesis of zinc-binding independent inhibitors, overview; Homo sapiens [Verner 2001]
- sulfated low-molecular weight lignins CDSO3, FDSO3, SDSO3, and unfractionated heparin inhibit thrombin and factor Xa through allosteric disruption of the catalytic apparatus, specifically through the catalytic step; Homo sapiens [Henry 2014]
- synthesis of a series of benzyloxy anilides of nipecotic and isonipecotic acids, as inhibitors of ADP-induced platelet aggregation and the blood coagulation enzyme factor Xa; Homo sapiens [de Candia 2009b]
- (1E)-2-(5-chlorothiophen-2-yl)-N-[(3S)-1-[(2S)-1-(morpholin-4-yl)-1-oxopropan-2-yl]-2-oxopyrrolidin-3-yl]prop-1-ene-1-sulfonamide; Homo sapiens [de Candia 2009a]
- (1R)-N2-(4-chlorophenyl)-N1-[2-fluoro-4-(2-oxopyridin-1(2H)-yl)phenyl]-1,3-dihydro-2H-isoindole-1,2-dicarboxamide; Homo sapiens [de Candia 2009a]
- (1R,2R)-N-(4-chlorophenyl)-N'-[2-fluoro-4-(2-oxopyridin-1(2H)-yl)phenyl]-4-hydroxycyclopentane-1,2-dicarboxamide; Homo sapiens [de Candia 2009a]
- (1R,2S)-N-(4-chlorophenyl)-N'-[2-fluoro-4-(2-oxopyridin-1(2H)-yl)phenyl]-4,4-bis(hydroxymethyl)cyclopentane-1,2-dicarboxamide; Homo sapiens [de Candia 2009a]
- (1R,2S)-N-(5-chloropyridin-2-yl)-N'-[2-fluoro-4-(2-oxopyridin-1(2H)-yl)phenyl]cyclopropane-1,2-dicarboxamide; Homo sapiens [de Candia 2009a]
- (1S,3R,4S)-4-[(1H-indol-2-ylcarbonyl)amino]-3-[[(5-methyl-4,5,6,7-tetrahydro[1,3]thiazolo[5,4-c]pyridin-2-yl)carbonyl]amino]cyclohexanecarboxylic acid (100% remaining rate after 5 min incubation with human liver microsomes); Homo sapiens [Nagata 2008]
- (1S,3R,4S)-4-[(1H-indol-2-ylcarbonyl)amino]-3-[[(5-methyl-4,5,6,7-tetrahydro[1,3]thiazolo[5,4-c]pyridin-2-yl)carbonyl]amino]cyclohexanecarboxylic acid (less oral availability than compound N-[(1R,2S)-2-[(1H-indol-2-ylcarbonyl)amino]cyclohexyl]-5-methyl-4,5,6,7-tetrahydro[1,3]thiazolo[5,4-c]pyridine-2-carboxamide, more metabolically stable); Rattus norvegicus [Nagata 2008]
- (2-[2-[(4-carbamimidoylbenzyl)amino]azetidin-1-yl]-1-cyclohexyl-2-oxoethoxy)carbamic acid; Homo sapiens [de Candia 2009a]
- (2R)-2-[(3-carbamimidoylphenyl)amino]-2-[2-(beta-L-glucopyranosyloxy)phenyl]-N-[2-(4-methylpiperazin-1-yl)-2-oxoethyl]ethanamide; Homo sapiens [de Candia 2009a]
- (2R)-2-[(3-carbamimidoylphenyl)amino]-2-[2-(beta-L-glucopyranosyloxy)phenyl]-N-[2-[4-(2-methoxyphenyl)piperazin-1-yl]-2-oxoethyl]ethanamide; Homo sapiens [de Candia 2009a]
- (2R)-2-[(5-carbamimidoyl-2-hydroxyphenyl)amino]-2-[2-(beta-L-glucopyranosyloxy)phenyl]-N-[2-(4-methyl-1,4-diazepan-1-yl)-2-oxoethyl]ethanamide; Homo sapiens [de Candia 2009a]
- (2R)-N1-(4-chlorophenyl)-N2-[2-fluoro-4-(2-oxopyridin-1(2H)-yl)phenyl]-2,3-dihydro-1H-pyrrolo[2,3-b]pyridine-1,2-dicarboxamide; Homo sapiens [de Candia 2009a]
- (2R)-N1-(5-chloropyridin-2-yl)-4-hydroxy-N2-[5-(3-oxomorpholin-4-yl)pyridin-2-yl]pyrrolidine-1,2-dicarboxamide; Homo sapiens [Pinto 2010]
- (2R)-N1-(5-chloropyridin-2-yl)-N2-(3-fluoro-2'-sulfamoylbiphenyl-4-yl)pyrrolidine-1,2-dicarboxamide; Homo sapiens [Pinto 2010]
- (2R)-N1-(5-chloropyridin-2-yl)-N2-[2-fluoro-4-(2-oxopyridin-1(2H)-yl)phenyl]-4-methoxypyrrolidine-1,2-dicarboxamide; Homo sapiens [Pinto 2010]
- (2R)-N1-(5-chloropyridin-2-yl)-N2-[3-fluoro-2'-(methylsulfonyl)biphenyl-4-yl]-4-hydroxypyrrolidine-1,2-dicarboxamide; Homo sapiens [Pinto 2010]
- (2R)-N1-(5-chloropyridin-2-yl)-N2-[3-fluoro-2'-(methylsulfonyl)biphenyl-4-yl]-4-methoxypyrrolidine-1,2-dicarboxamide; Homo sapiens [Pinto 2010]
- (2R,3S)-N2-(5-chloropyridin-2-yl)-N1-(2,2-difluoroethyl)-N3-[2-fluoro-4-(2-oxopyridin-1(2H)-yl)phenyl]-N1-methylcyclopropane-1,2,3-tricarboxamide; Homo sapiens [de Candia 2009a]
- (2R,4R)-N1-(4-chlorophenyl)-4-methoxy-N2-(3-methyl-2,3,4,5-tetrahydro-1H-3-benzazepin-7-yl)pyrrolidine-1,2-dicarboxamide; Homo sapiens [de Candia 2009a]
- (2R,4R)-N1-(5-chloropyridin-2-yl)-4-methoxy-N2-(2-methyl-1,2,3,4-tetrahydroisoquinolin-6-yl)pyrrolidine-1,2-dicarboxamide; Homo sapiens [de Candia 2009a]
- (2R,4S)-N1-(5-chloropyridin-2-yl)-4-(2,4-difluorophenyl)-4-hydroxy-N2-(2-oxo-2H-1,3'-bipyridin-6'-yl)pyrrolidine-1,2-dicarboxamide; Homo sapiens [Pinto 2010]
- (2RS)-(3'-amidino-3-biphenyl)-5-(4-pyridylamino)pentanoic acid (i.e. FX-2212, 50% inhibition by 272 nM); Homo sapiens [Kamata 1998]
- (2S)-1-[(2R)-2-[3-chloro-5-(difluoromethoxy)phenyl]-2-hydroxyacetyl]-N-[4-(N'-methoxycarbamimidoyl)benzyl]azetidine-2-carboxamide; Homo sapiens [Pinto 2010]
- (2S)-N-(2-[[2-(aminomethyl)-5-chlorobenzyl]amino]-2-oxoethyl)-2-[(benzylsulfonyl)amino]-4-(1-oxidopyridin-2-yl)butanamide; Homo sapiens [de Candia 2009a]
- (2S)-N-(4-carbamimidoylbenzyl)-1-[(2R)-2-[3-chloro-5-(difluoromethoxy)phenyl]-2-hydroxyacetyl]azetidine-2-carboxamide; Homo sapiens [Pinto 2010]
- (2S,4S)-N1-(4-chlorophenyl)-N2-[2-fluoro-4-(2-oxopyridin-1(2H)-yl)phenyl]-4-methoxypyrrolidine-1,2-dicarboxamide; Homo sapiens [de Candia 2009a]
- (3-[(5-chloropyridin-2-yl)carbamoyl]-4-[[4-(N,N-dimethylcarbamimidoyl)benzoyl]amino]phenoxy)acetic acid; Homo sapiens [Pinto 2010]
- (3-[[(3-carbamimidoylphenyl)(2-[[4-(1-ethanimidoylpiperidin-4-yl)phenyl]amino]-2-oxoethyl)amino]methyl]phenoxy)acetic acid; Homo sapiens [Pinto 2010]
- (3R)-N2-(4-chlorophenyl)-N3-[2-fluoro-4-(2-oxopyridin-1(2H)-yl)phenyl]-3,4-dihydroisoquinoline-2,3(1H)-dicarboxamide; Homo sapiens [de Candia 2009a]
- (3R,4S)-4-[[(5-chloro-1H-indol-2-yl)carbonyl]amino]-3-[[(5-methyl-4,5,6,7-tetrahydro[1,3]thiazolo[5,4-c]pyridin-2-yl)carbonyl]amino]cyclohexanecarboxylic acid; Homo sapiens [Pinto 2010]
- (4-[[(5-chloro-1H-indol-2-yl)carbonyl]amino]-3-[[(5-methyl-4,5,6,7-tetrahydro[1,3]thiazolo[5,4-c]pyridin-2-yl)carbonyl]amino]phenoxy)acetic acid; Homo sapiens [Yoshikawa 2011]
- (4-[[(5-chloro-1H-indol-2-yl)carbonyl]amino]-3-[[(5-methyl-4,5,6,7-tetrahydro[1,3]thiazolo[5,4-c]pyridin-2-yl)carbonyl]amino]phenyl)acetic acid; Homo sapiens [Yoshikawa 2011]
- (4R)-4-[[(5-chlorothiophen-2-yl)carbonyl]amino]-N,N-dimethyl-1-[(3-methyl-2,3,4,5-tetrahydro-1H-3-benzazepin-7-yl)carbonyl]-L-prolinamide; Homo sapiens [de Candia 2009a]
- (4S)-4-[[(5-chlorothiophen-2-yl)carbonyl]amino]-N-[2-fluoro-4-(2-oxopyridin-1(2H)-yl)phenyl]-L-prolinamide; Homo sapiens [de Candia 2009a]
- (4S)-N5-(4-chlorophenyl)-N4-[2-fluoro-4-(2-oxopyridin-1(2H)-yl)phenyl]-1-methyl-4,6-dihydropyrrolo[3,4-c]pyrazole-4,5(1H)-dicarboxamide; Homo sapiens [de Candia 2009a]
- (4S,5S)-3-(3-carbamimidoylphenyl)-5-(methoxymethyl)-N-(2'-sulfamoylbiphenyl-4-yl)-4,5-dihydro-1,2-oxazole-4-carboxamide; Homo sapiens [Pinto 2010]
- (5R)-N1-(5-chloropyridin-2-yl)-N5-(3-fluoro-2'-sulfamoylbiphenyl-4-yl)-4,5-dihydro-1H-pyrazole-1,5-dicarboxamide; Homo sapiens [Pinto 2010]
- (5R,6R)-N-(4-chlorophenyl)-N'-[2-fluoro-4-(2-oxopyridin-1(2H)-yl)phenyl]spiro[2.4]heptane-5,6-dicarboxamide; Homo sapiens [de Candia 2009a]
- (5S)-N1-(4-chlorophenyl)-N5-[2-fluoro-4-(2-oxopyridin-1(2H)-yl)phenyl]-5-methyl-4,5-dihydro-1H-pyrazole-1,5-dicarboxamide; Homo sapiens [de Candia 2009a]
- (6R)-N7-(4-chlorophenyl)-N6-[2-fluoro-4-(2-oxopyridin-1(2H)-yl)phenyl]-5,8-dihydro-1,7-naphthyridine-6,7(6H)-dicarboxamide; Homo sapiens [de Candia 2009a]
- ([(2R)-2-(7-carbamimidoylnaphthalen-2-yl)-5-[(1-ethanimidoylpiperidin-4-yl)methyl]-2,3-dihydro-1H-indol-1-yl]sulfonyl)acetic acid; Homo sapiens [Pinto 2010]
- ([(3'-carbamimidoylbiphenyl-3-yl)methyl][4-[(1-ethanimidoylpiperidin-4-yl)oxy]phenyl]sulfamoyl)acetic acid; Homo sapiens [Pinto 2010]
- ([(7-carbamimidoylnaphthalen-2-yl)methyl][4-[(1-ethanimidoylpiperidin-4-yl)oxy]phenyl]sulfamoyl)acetic acid; Homo sapiens [Pinto 2010]
- ([2'-(butylsulfonyl)-4-[2-([[2-hydroxy-5-(N'-hydroxycarbamimidoyl)phenyl]sulfonyl]amino)ethyl]biphenyl-3-yl]oxy)acetic acid; Homo sapiens [Pinto 2010]
- ([2-[(E)-2-(5-carbamimidoyl-2-hydroxyphenyl)ethenyl]-5-[(1-ethanimidoylpiperidin-4-yl)oxy]-2,3-dihydro-1H-indol-1-yl]sulfonyl)acetic acid; Homo sapiens [Pinto 2010]
- (E)-2-(5-chlorothien-2-yl)-N-[(3S)-1-[(1S)-1-methyl-2-(morpholin-4-yl)-2-oxoethyl]-2-oxopyrrolidin-3-yl]ethenesulfonamide (i.e. GW813893. More than 90fold selective over all enzymes tested, including thrombin, factor IXa, factor XIa, kallikrein, plasmin and several more); Homo sapiens [Abboud 2008]
- (E)-2-(5-chlorothien-2-yl)-N-[(3S)-1-[(1S)-1-methyl-2-(morpholin-4-yl)-2-oxoethyl]-2-oxopyrrolidin-3-yl]ethenesulfonamide (i.e. GW813893. Suppresses thrombotic activity correlating with the suppression of plasma-based clotting activity and the inhibition of plasma factor Xa activity. Inhibitor is orally active); Oryctolagus cuniculus, Rattus norvegicus [Abboud 2008]
- (E)-2-(5-chlorothiophen-2-yl)-N-(1-[5-[2-(methylsulfonyl)phenyl]pyridin-2-yl]-2-oxopyrrolidin-3-yl)ethenesulfonamide; Homo sapiens [Pinto 2010]
- (E)-2-(5-chlorothiophen-2-yl)-N-[(3S)-1-(2-methyl-1,2,3,4-tetrahydroisoquinolin-6-yl)-2-oxopyrrolidin-3-yl]ethenesulfonamide; Homo sapiens [Watson 2011]
- (E)-2-(5-chlorothiophen-2-yl)-N-[(3S)-1-(5-fluoro-1,2,3,4-tetrahydroisoquinolin-6-yl)-2-oxopyrrolidin-3-yl]ethenesulfonamide; Homo sapiens [Watson 2011]
- (E)-2-(5-chlorothiophen-2-yl)-N-[(3S)-1-(6-fluoro-2,3,4,5-tetrahydro-1H-2-benzazepin-7-yl)-2-oxopyrrolidin-3-yl]ethenesulfonamide; Homo sapiens [Watson 2011]
- (E)-2-(5-chlorothiophen-2-yl)-N-[(3S)-1-(7-fluoro-1,2,3,4-tetrahydroisoquinolin-6-yl)-2-oxopyrrolidin-3-yl]ethenesulfonamide; Homo sapiens [Watson 2011]
- (E)-2-(5-chlorothiophen-2-yl)-N-[(3S)-1-[(2S)-1-(morpholin-4-yl)-1-oxopropan-2-yl]-2-oxopyrrolidin-3-yl]ethenesulfonamide; Homo sapiens [de Candia 2009a, Young 2011]
- (E)-2-(5-chlorothiophen-2-yl)-N-[(3S)-1-[1-(dimethylamino)-2,3-dihydro-1H-inden-5-yl]-2-oxopyrrolidin-3-yl]ethenesulfonamide; Homo sapiens [Young 2011]
- (E)-2-(5-chlorothiophen-2-yl)-N-[(3S)-1-[1-(methylamino)-2,3-dihydro-1H-inden-5-yl]-2-oxopyrrolidin-3-yl]ethenesulfonamide; Homo sapiens [Young 2011]
- (E)-2-(5-chlorothiophen-2-yl)-N-[(3S)-1-[4-(1-methylpyrrolidin-2-yl)phenyl]-2-oxopyrrolidin-3-yl]ethenesulfonamide; Homo sapiens [Young 2011]
- (E)-2-(5-chlorothiophen-2-yl)-N-[(3S)-2-oxo-1-(1,2,3,4-tetrahydroisoquinolin-6-yl)pyrrolidin-3-yl]ethenesulfonamide; Homo sapiens [Watson 2011]
- (E)-2-(5-chlorothiophen-2-yl)-N-[(3S)-2-oxo-1-(1,2,3,4-tetrahydroisoquinolin-7-yl)pyrrolidin-3-yl]ethenesulfonamide; Homo sapiens [Watson 2011]
- (E)-2-(5-chlorothiophen-2-yl)-N-[(3S)-2-oxo-1-(2,3,4,5-tetrahydro-1H-2-benzazepin-7-yl)pyrrolidin-3-yl]ethenesulfonamide; Homo sapiens [de Candia 2009a, Watson 2011]
- (E)-2-(5-chlorothiophen-2-yl)-N-[(3S)-2-oxo-1-[4-(pyrrolidin-2-yl)phenyl]pyrrolidin-3-yl]ethenesulfonamide; Homo sapiens [Young 2011]
- (E)-2-(5-chlorothiophen-2-yl)-N-[(3S)-2-oxo-1-[4-[(2R)-pyrrolidin-2-yl]phenyl]pyrrolidin-3-yl]ethenesulfonamide; Homo sapiens [Young 2011]
- (E)-2-(5-chlorothiophen-2-yl)-N-[(3S)-2-oxo-1-[4-[(2S)-pyrrolidin-2-yl]phenyl]pyrrolidin-3-yl]ethenesulfonamide; Homo sapiens [Young 2011]
- (E)-2-(5-chlorothiophen-2-yl)-N-[1-(4-[2-[(dimethylamino)methyl]-1H-imidazol-1-yl]-2-fluorophenyl)-2-oxopyrrolidin-3-yl]ethenesulfonamide; Homo sapiens [Pinto 2010]
- (E)-2-(5-chlorothiophen-2-yl)-N-[1-[(2S)-1-(morpholin-4-yl)-1-oxopropan-2-yl]-2-oxopyrrolidin-3-yl]ethenesulfonamide; Homo sapiens [Pinto 2010]
- (E)-2-(5-chlorothiophen-2-yl)-N-[1-[3-fluoro-2'-(methylsulfonyl)biphenyl-4-yl]-2-oxopyrrolidin-3-yl]ethenesulfonamide; Homo sapiens [Pinto 2010]
- (E)-2-(5-chlorothiophen-2-yl)-N-[[(3R)-1-[[1-(pyridin-4-yl)piperidin-4-yl]carbonyl]pyrrolidin-3-yl]methyl]ethenesulfonamide; Homo sapiens [Pinto 2010]
- (N-[4-[1-(acetimidoyl)-piperidin-4-yloxy]-3-carbamoylphenyl]-N-[(Z)-3-(3-amidinophenyl)-2-fluoro-2-propenyl]sulfamoyl)acetic acid (i.e. R-142086. Exhibits potent anti-factor Xa activity and anticoagulant activity when administered orally); Canis lupus familiaris [Noguchi 2009]
- (N-[4-[1-(acetimidoyl)-piperidin-4-yloxy]-3-carbamoylphenyl]-N-[(Z)-3-(3-amidinophenyl)-2-fluoro-2-propenyl]sulfamoyl)acetic acid (potent anticoagulant activity, no mutagenic potential and high selectivity for factor Xa over trypsin); Homo sapiens [Noguchi 2009]
- (N-[4-[1-(acetimidoyl)piperidin-4-yloxy]-3-carbamoylphenyl]-N-[(E)-3-(3-amidinophenyl)-2-propenyl]sulfamoyl)acetic acid (potent anticoagulation activities in vitro and ex vivo); Homo sapiens [Noguchi 2008]
- (N-[4-[1-(acetimidoyl)piperidin-4-yloxy]-3-chlorophenyl]-N-[(E)-3-(3-amidinophenyl)-2-propenyl]sulfamoyl)acetic acid; Homo sapiens [Noguchi 2008]
- (N-[4-[1-(acetimidoyl)piperidin-4-yloxy]-3-fluorophenyl]-N-[(E)-3-(3-amidinophenyl)-2-propenyl]sulfamoyl)acetic acid; Homo sapiens [Noguchi 2008]
- (N-[4-[1-(acetimidoyl)piperidin-4-yloxy]-3-methylphenyl]-N-[(E)-3-(3-amidinophenyl)-2-propenyl]sulfamoyl)acetic acid; Homo sapiens [Noguchi 2008]
- (N-[4-[1-(acetimidoyl)piperidin-4-yloxy]phenyl]-N-[(E)-3-(3-amidinophenyl)-2-propenyl]sulfamoyl)acetic acid (potent anticoagulation activities in vitro and ex vivo); Homo sapiens [Noguchi 2008]
- (R)-2-(3-adamant-1-yl-oxycarbonylamino)-3-(3-carbimidoylphenyl)-N-4-cyanobenzylpropionamide; Bos taurus [Mueller 2002]
- (R)-2-(3-adamant-1-yl-oxycarbonylamino)-3-(3-carbimidoylphenyl)-N-4-hydroxyphenethylpropionamide; Bos taurus [Mueller 2002]
- (R)-2-(3-adamant-1-yl-oxycarbonylamino)-3-(3-carbimidoylphenyl)-N-aryl-propionamides; Bos taurus [Mueller 2002]
- (R)-2-(3-adamant-1-yl-oxycarbonylamino)-3-(3-carbimidoylphenyl)-N-benzylpropionamide (non-substrate-like binding mode); Bos taurus [Mueller 2002]
- (R)-2-(3-adamant-1-yl-oxycarbonylamino)-3-(3-carbimidoylphenyl)-N-ethyl-propionamide; Bos taurus [Mueller 2002]
- (R)-2-(3-adamant-1-yl-oxycarbonylamino)-3-(3-carbimidoylphenyl)-N-phenethyl-propionamide; Bos taurus [Mueller 2002]
- (R)-2-(3-adamant-1-yl-oxycarbonylamino)-3-(3-carbimidoylphenyl)-N-phenpropionyl-propionamide; Bos taurus [Mueller 2002]
- (R)-2-(3-adamant-1-yl-oxycarbonylamino)-3-(3-carbimidoylphenyl)-N-propionic acid phenethyl ester; Bos taurus [Mueller 2002]
- (R)-2-(3-adamant-1-yl-ureido)-3-(3-carbimidoylphenyl)-N-(2-chloro)-phenethyl-propionamide; Bos taurus [Mueller 2002]
- (R)-2-(3-adamant-1-yl-ureido)-3-(3-carbimidoylphenyl)-N-(3-chloro)-phenethyl-propionamide; Bos taurus [Mueller 2002]
- (R)-2-(3-adamant-1-yl-ureido)-3-(3-carbimidoylphenyl)-N-(4-amino)-phenethyl-propionamide; Bos taurus [Mueller 2002]
- (R)-2-(3-adamant-1-yl-ureido)-3-(3-carbimidoylphenyl)-N-(4-tert-butyl)-phenethyl-propionamide; Bos taurus [Mueller 2002]
- (R)-2-(3-adamant-1-yl-ureido)-3-(3-carbimidoylphenyl)-N-aryl-propionamides; Bos taurus [Mueller 2002]
- (R)-2-(3-adamant-1-yl-ureido)-3-(3-carbimidoylphenyl)-N-phenethyl-propionamide; Bos taurus [Mueller 2002]
- (R)-2-(3-adamant-1-yl-ureido)-3-(3-carbimidoylphenyl)-N-phenethyl-propionamides; Homo sapiens [Mueller 2002]
- 1,1'-(benzene-1,4-diyldimethanediyl)bis(N,N-diethylpiperidine-3-carboxamide); Homo sapiens [de Candia 2009b]
- 1,2-dicaproyl-sn-glycero-3-phospho-L-serine (i.e. C6PS, soluble phospholipid, inhibition of amidolytic activity of factor Xa in absence of Ca2+); Bos taurus [Majumder 2003]
- 1,2-dicaproyl-sn-glycero-3-phospho-L-serine (presence of 1,2-dicaproyl-sn-glycero-3-phospho-L-serine and 5 mM Ca2+ results in dimerization with concomitant decrease in kcat value. Binding of 1,2-dicaproyl-sn-glycero-3-phospho-L-serine exposes residues K351. K242, and K420); Homo sapiens [Chattopadhyay 2009]
- 1,2-dioleoyl-phosphatidylglycerol (in vesicles with 1,2-dioleoyl-phosphatidylglycerol, 18fold activation of enzyme activity with prothrombin); Bos taurus [Majumder 2003]
- 1,5-dansyl-Glu-Gly-Arg chloromethyl ketone (slow binding inhibitor); Homo sapiens [Chu 2000]
- 1-(1-[(2S)-3-[(6-chloronaphthalen-2-yl)sulfonyl]-2-hydroxypropanoyl]piperidin-4-yl)tetrahydropyrimidin-2(1H)-one; Homo sapiens [de Candia 2009a, Pinto 2010]
- 1-(1H-pyrrolo[3,2-c]pyridin-2-ylmethyl)-4-(thieno[2,3-b]pyridin-2-ylsulfonyl)-piperazin-2-one; Homo sapiens [Choi-Sledeski 2003]
- 1-(1H-pyrrolo[3,2-c]pyridin-2-ylmethyl)-4-(thieno[3,2-b]pyridin-2-ylsulfonyl)-piperazin-2-one; Homo sapiens [Choi-Sledeski 2003]
- 1-(3-[6-[4-(2-chloropyridin-4-yl)piperazin-1-yl]-7-fluoro-3-methyl-1H-indazol-1-yl]phenyl)methanamine; Homo sapiens [de Candia 2009a]
- 1-(3-[amino(imino)methyl]phenyl)-N-[2'-(aminosulfonyl)-[1,1'-biphenyl]-4-yl]-3-(trifluoromethyl)-1H-pyrazole-5-carboxamide trifluoro acetic acid salt; Homo sapiens [Pinto 2001]
- 1-(3-[amino(imino)methyl]phenyl)-N-[2'-(aminosulfonyl)-[1,1'-biphenyl]-4-yl]-3-methyl-1H-pyrazole-5-carboxamide; Homo sapiens [Pinto 2001]
- 1-(3-[amino(imino)methyl]phenyl)-N-[2'-(aminosulfonyl)-[1,1'-biphenyl]-4-yl]-3-methyl-1H-pyrazole-5-carboxamide (i.e. SN429); Homo sapiens [Pinto 2001]
- 1-(3-[amino(imino)methyl]phenyl)-N-[2'-(aminosulfonyl)-[1,1'-biphenyl]-4-yl]-3-methyl-1H-pyrazole-5-carboxamide trifluoro acetic acid salt; Homo sapiens [Pinto 2001]
- 1-(3-[amino(imino)methyl]phenyl)-N-[2'-(aminosulfonyl)-[1,1'-biphenyl]4-yl]-4-bromo-N-methyl-1H-pyrrole-2-carboxamide trifluoroacetic acid salt; Homo sapiens [Pinto 2001]
- 1-(3-[amino(imino)methyl]phenyl)-N-[2'-(aminosulfonyl)-[1,1'-biphenyl]4-yl]-N-methyl-1H-pyrrole-2-carboxamide trifluoroacetic acid salt; Homo sapiens [Pinto 2001]
- 1-(3-[amino(imino)methyl]phenyl)-N-[2'-(fluoro)-[1,1'-biphenyl]-4-yl]-3-methyl-1H-pyrazole-5-carboxamide; Homo sapiens [Pinto 2001]
- 1-(3-[amino(imino)methyl]phenyl)-N-[2'-(methylsulfonyl)-[1,1'-biphenyl]-4-yl]-3-methyl-1H-pyrazole-5-carboxamide; Homo sapiens [Pinto 2001]
- 1-(3-[amino(imino)methyl]phenyl)-N-[2'-(trifluoromethyl)-[1,1'-biphenyl]-4-yl]-3-methyl-1H-pyrazole-5-carboxamide; Homo sapiens [Pinto 2001]
- 1-(3-[amino(imino)methyl]phenyl)-N-[[1,1'-biphenyl]-4-yl]-3-methyl-1H-pyrazole-5-carboxamide; Homo sapiens [Pinto 2001]
- 1-(3-amino-1,2-benzisoxazol-5-yl)-6-[2'-[(dimethylamino)methyl]biphenyl-4-yl]-3-(trifluoromethyl)-1,4,5,6-tetrahydro-7H-pyrazolo[3,4-c]pyridin-7-one; Homo sapiens [Pinto 2006]
- 1-(3-amino-1,2-benzoxazol-5-yl)-6-(2'-[[(3R)-3-hydroxypyrrolidin-1-yl]methyl]biphenyl-4-yl)-3-(trifluoromethyl)-1,4,5,6-tetrahydro-7H-pyrazolo[3,4-c]pyridin-7-one; Homo sapiens [Pinto 2010]
- 1-(3-amino-1,2-benzoxazol-5-yl)-6-(4-[2-[(dimethylamino)methyl]pyridin-3-yl]-2-fluorophenyl)-7-fluoro-1H-indazole-3-carboxamide; Homo sapiens [Pinto 2010]
- 1-(3-amino-1,2-benzoxazol-5-yl)-6-(4-[2-[(dimethylamino)methyl]pyridin-3-yl]phenyl)-7-fluoro-1H-indazole-3-carboxamide; Homo sapiens [de Candia 2009a]
- 1-(3-amino-1,2-benzoxazol-5-yl)-6-(4-[[3-(dimethylamino)propyl](pyridin-4-yl)amino]phenyl)-7-fluoro-1H-indazole-3-carboxamide; Homo sapiens [de Candia 2009a]
- 1-(3-amino-1,2-benzoxazol-5-yl)-6-[2'-[(dimethylamino)methyl]biphenyl-4-yl]-5-methyl-3-(trifluoromethyl)-1,6-dihydro-7H-pyrazolo[4,3-d]pyrimidin-7-one; Homo sapiens [Pinto 2010]
- 1-(3-amino-1,2-benzoxazol-5-yl)-7-fluoro-6-[2-fluoro-4-(2-oxopiperidin-1-yl)phenyl]-1H-indazole-3-carboxamide; Homo sapiens [de Candia 2009a]
- 1-(3-amino-1,2-benzoxazol-5-yl)-N-(2'-sulfamoylbiphenyl-4-yl)-3-(trifluoromethyl)-1H-pyrazole-5-carboxamide; Homo sapiens [de Candia 2009a]
- 1-(3-amino-1,2-benzoxazol-5-yl)-N-(4-[2-[(dimethylamino)methyl]-1H-imidazol-1-yl]-2-fluorophenyl)-3-(trifluoromethyl)-1H-pyrazole-5-carboxamide; Homo sapiens [Pinto 2010]
- 1-(3-amino-1,2-benzoxazol-5-yl)-N-[1-[2-(pyrrolidin-1-ylmethyl)phenyl]piperidin-4-yl]-3-(trifluoromethyl)-1H-pyrazole-5-carboxamide; Homo sapiens [de Candia 2009a]
- 1-(3-amino-1H-isoindol-5-yl)-N-(2'-sulfamoylbiphenyl-4-yl)-3-(trifluoromethyl)-1H-pyrazole-5-carboxamide; Homo sapiens [de Candia 2009a]
- 1-(3-aminophenyl)-6-[2'-[(dimethylamino)methyl]biphenyl-4-yl]-3-(trifluoromethyl)-1,4,5,6-tetrahydro-7H-pyrazolo[3,4-c]pyridin-7-one; Homo sapiens [Pinto 2006]
- 1-(3-carbamimidoylphenyl)-3-methyl-N-(2'-sulfamoylbiphenyl-4-yl)-1H-pyrazole-5-carboxamide; Homo sapiens [Pinto 2010]
- 1-(3-carbamoylphenyl)-N-[3-chloro-4-(2-thioxopyrrolidin-1-yl)phenyl]-3-(trifluoromethyl)-1H-pyrazole-5-carboxamide; Homo sapiens [de Candia 2009a]
- 1-(3-carbamoylphenyl)-N-[4-(5-ethyl-2-imino-1,3,4-thiadiazol-3(2H)-yl)phenyl]-3-(trifluoromethyl)-1H-pyrazole-5-carboxamide; Homo sapiens [de Candia 2009a]
- 1-(3-carbamoylphenyl)-N-[4-[(2Z)-2-(cyanoimino)imidazolidin-1-yl]phenyl]-3-(trifluoromethyl)-1H-pyrazole-5-carboxamide; Homo sapiens [de Candia 2009a]
- 1-(4-[1-[3-(aminomethyl)phenyl]-7-fluoro-3-methyl-1H-indazol-6-yl]-3-fluorophenyl)piperidin-2-one; Homo sapiens [de Candia 2009a]
- 1-(4-aminophthalazin-6-yl)-N-(2'-sulfamoylbiphenyl-4-yl)-3-(trifluoromethyl)-1H-pyrazole-5-carboxamide; Homo sapiens [de Candia 2009a]
- 1-(4-aminoquinazolin-6-yl)-N-(2'-sulfamoylbiphenyl-4-yl)-3-(trifluoromethyl)-1H-pyrazole-5-carboxamide; Homo sapiens [de Candia 2009a]
- 1-(4-methoxyphenyl)-3-(methylsulfonyl)-6-(4-[1-[(2-oxopyrrolidin-1-yl)methyl]cyclopropyl]phenyl)-1,4,5,6-tetrahydro-7H-pyrazolo[3,4-c]pyridin-7-one (good factor Xa binding ability and good plasma anticoagulant activity); Homo sapiens [Qiao 2009]
- 1-(4-methoxyphenyl)-4-methyl-6-[2'-(pyrrolidin-1-ylmethyl)biphenyl-4-yl]-3-(trifluoromethyl)-1,6-dihydro-7H-pyrazolo[3,4-d]pyridazin-7-one; Homo sapiens [Fevig 2006]
- 1-(4-methoxyphenyl)-5-methyl-6-[2'-(pyrrolidin-1-ylmethyl)biphenyl-4-yl]-3-(1H-tetrazol-1-ylmethyl)-1,6-dihydro-7H-pyrazolo[4,3-d]pyrimidin-7-one; Homo sapiens [Fevig 2006]
- 1-(4-methoxyphenyl)-5-methyl-6-[2'-(pyrrolidin-1-ylmethyl)biphenyl-4-yl]-3-(2H-tetrazol-2-ylmethyl)-1,6-dihydro-7H-pyrazolo[4,3-d]pyrimidin-7-one; Homo sapiens [Fevig 2006]
- 1-(4-methoxyphenyl)-6-(4-[1-[(methylamino)methyl]cyclopropyl]phenyl)-3-(trifluoromethyl)-1,4,5,6-tetrahydro-7H-pyrazolo[3,4-c]pyridin-7-one (good factor Xa binding ability and good plasma anticoagulant activity); Homo sapiens [Qiao 2009]
- 1-(4-methoxyphenyl)-6-(4-[1-[(methylamino)methyl]cyclopropyl]phenyl)-7-oxo-4,5,6,7-tetrahydro-1H-pyrazolo[3,4-c]pyridine-3-carboxamide; Homo sapiens [Qiao 2009]
- 1-(4-methoxyphenyl)-6-[4-(1-[[(1-methylethyl)amino]methyl]cyclopropyl)phenyl]-3-(trifluoromethyl)-1,4,5,6-tetrahydro-7H-pyrazolo[3,4-c]pyridin-7-one; Homo sapiens [Qiao 2008]
- 1-(4-methoxyphenyl)-6-[4-(2-oxopiperidin-1-yl)phenyl]-3-(trifluoromethyl)-1,4,5,6-tetrahydro-7H-pyrazolo[3,4-c]pyridin-7-one; Homo sapiens [de Candia 2009a]
- 1-(4-methoxyphenyl)-6-[4-[1-(morpholin-4-ylmethyl)cyclopropyl]phenyl]-3-(trifluoromethyl)-1,4,5,6-tetrahydro-7H-pyrazolo[3,4-c]pyridin-7-one; Homo sapiens [Qiao 2008]
- 1-(4-methoxyphenyl)-6-[4-[1-(pyrrolidin-1-ylmethyl)cyclopropyl]phenyl]-3-(trifluoromethyl)-1,4,5,6-tetrahydro-7H-pyrazolo[3,4-c]pyridin-7-one; Homo sapiens [Qiao 2008]
- 1-(4-methoxyphenyl)-7-[2'-(methylsulfonyl)biphenyl-4-yl]-3-(trifluoromethyl)-6,7-dihydropyrazolo[3,4-c]azepin-8(1H)-one; Homo sapiens [de Candia 2009a]
- 1-(4-methoxyphenyl)-7-oxo-6-(4-[1-[(2-oxopyrrolidin-1-yl)methyl]cyclopropyl]phenyl)-4,5,6,7-tetrahydro-1H-pyrazolo[3,4-c]pyridine-3-carboxamide (good factor Xa binding ability and good plasma anticoagulant activity); Homo sapiens [Qiao 2009]
- 1-(4-methoxyphenyl)-7-oxo-6-[1-[2-(pyrrolidin-1-ylmethyl)phenyl]piperidin-4-yl]-4,5,6,7-tetrahydro-1H-pyrazolo[3,4-c]pyridine-3-carboxamide; Homo sapiens [de Candia 2009a]
- 1-(4-methoxyphenyl)-7-oxo-6-[2'-(pyrrolidin-1-ylmethyl)biphenyl-4-yl]-4,5,6,7-tetrahydro-1H-pyrazolo[3,4-c]pyridine-3-carboxamide; Homo sapiens [de Candia 2009a]
- 1-(4-methoxyphenyl)-7-oxo-6-[2'-(pyrrolidin-1-ylmethyl)biphenyl-4-yl]-6,7-dihydro-1H-pyrazolo[4,3-d]pyrimidine-3-carboxamide; Homo sapiens [Fevig 2006, Pinto 2010]
- 1-(4-methoxyphenyl)-7-oxo-6-[4-(2-oxo-1,3-oxazolidin-3-yl)phenyl]-4,5,6,7-tetrahydro-1H-pyrazolo[3,4-c]pyridine-3-carboxamide; Homo sapiens [de Candia 2009a]
- 1-(4-methoxyphenyl)-7-oxo-6-[4-(2-oxopiperidin-1-yl)phenyl]-4,5,6,7-tetrahydro-1H-pyrazolo[3,4-c]pyridine-3-carboxamide; Homo sapiens [Pinto 2010]
- 1-(4-methoxyphenyl)-7-oxo-6-[4-[(2-oxopiperidin-1-yl)oxy]phenyl]-4,5,6,7-tetrahydro-1H-pyrazolo[3,4-c]pyridine-3-carboxamide; Homo sapiens [de Candia 2009a]
- 1-(4-methoxyphenyl)-7-oxo-6-[4-[1-(pyrrolidin-1-ylmethyl)cyclopropyl]phenyl]-4,5,6,7-tetrahydro-1H-pyrazolo[3,4-c]pyridine-3-carboxamide (good factor Xa binding ability and good plasma anticoagulant activity); Homo sapiens [Qiao 2009]
- 1-(5-methoxypyridin-2-yl)-6-[4-[2-(methylsulfonyl)pyridin-1(2H)-yl]phenyl]-3-(trifluoromethyl)-1,4,5,6-tetrahydro-7H-pyrazolo[3,4-c]pyridin-7-one; Homo sapiens [de Candia 2009a]
- 1-(6-chloronaphthalen-2-yl)-N-[2'-[(dimethylamino)methyl]-3-fluorobiphenyl-4-yl]-3-methyl-1H-pyrazole-5-carboxamide; Homo sapiens [Pinto 2010]

References:
[Kamata 1998] Kamata, K.; Kawamoto, H.; Honma, T.; Iwama, T.; Kim, S.H. Structural basis for chemical inhibition of human blood coagulation factor Xa (1998), Proc. Natl. Acad. Sci. USA, 95, 6630-6635.
[Scarborough 1998] Scarborough, R.M. Coagulation factor Xa: the prothrombinase complex as an emerging therapeutic target for small molecule inhibitors (1998), J. Enzyme Inhib., 14, 15-25.
[Monnaie 2000] Monnaie, D.; Arosio, D.; Griffon, N.; Rose, T.; Rezaie, A.R.; Di Cera, E. Identification of a binding site for quaternary amines in factor Xa (2000), Biochemistry, 39, 5349-5354.
[Kalafatis 2002] Kalafatis, M.; Beck, D.O. Identification of a binding site for blood coagulation factor Xa on the heavy chain of factor Va. Amino acid residues 323-331 of factor V represent an interactive site for activated factor X (2002), Biochemistry, 41, 12715-12728.
[Sperl 2000] Sperl, S.; Bergner, A.; Sturzebecher, J.; Magdolen, V.; Bode, W.; Moroder, L. Urethanyl-3-amidinophenylalanine derivatives as inhibitors of factor Xa. X-ray crystal structure of a trypsin/inhibitor complex and modeling studies (2000), Biol. Chem., 381, 321-329.
[Mueller 2002] Mueller, M.M.; Sperl, S.; Sturzebecher, J.; Bode, W.; Moroder, L. (R)-3-amidinophenylalanine-derived inhibitors of factor Xa with a novel active-site binding mode (2002), Biol. Chem., 383, 1185-1191.
[Majumder 2003] Majumder, R.; Wang, J.; Lentz, B.R. Effects of water-soluble phosphatidylserine on bovine factor Xa: functional and structural changes plus dimerization (2003), Biophys. J., 84, 1238-1251.
[Oliva 2003] Oliva, M.L.V.; Andrade, S.A.; Juliano, M.A.; Sallai, R.C.; Torquato, R.J.; Sampaio, M.U.; Pott, V.J.; Sampaio, C.A.M. Kinetic characterization of factor Xa binding using a quenched fluorescent substrate based on the reactive site of factor Xa inhibitor from Bauhinia ungulata seeds (2003), Curr. Med. Chem., 10, 1085-1093.
[Maignan 2000] Maignan, S.; Guilloteau, J.P.; Pouzieux, S.; Choi-Sledeski, Y.M.; Becker, M.R.; Klein, S.I.; Ewing, W.R.; Pauls, H.W.; Spada, A.P.; Mikol, V. Crystal structures of human factor Xa complexed with potent inhibitors (2000), J. Med. Chem., 43, 3226-3232.
[Verner 2001] Verner, E.; Katz, B.A.; Spencer, J.R.; Allen, D.; Hataye, J.; Hruzewicz, W.; Hui, H.C.; Kolesnikov, A.; Li, Y.; Luong, C.; Martelli, A.; Radika, K.; Rai, R.; She, M.; Shrader, W.; Sprengeler, P.A.; Trapp, S.; Wang, J.; Young, W.B.; Mackman, R.L. Development of serine protease inhibitors displaying a multicentered short 2.3 ANG hydrogen bond binding mode: inhibitors of urokinase-type plasminogen activator and factor Xa (2001), J. Med. Chem., 44, 2753-2771.
[Pinto 2001] Pinto, D.J.; Orwat, M.J.; Wang, S.; Fevig, J.M.; Quan, M.L.; Amparo, E.; Cacciola, J.; Rossi, K.A.; Alexander, R.S.; Smallwood, A.M.; Luettgen, J.M.; Liang, L.; Aungst, B.J.; Wright, M.R.; Knabb, R.M.; Wong, P.C.; Wexler, R.R.; Lam, P.Y. Discovery of 1-[3-(aminomethyl)phenyl]-N-3-fluoro-[2'-(methylsulfonyl)-[1,1'-biphenyl]-4 -yl]-3-(trifluoromethyl)-1H-pyrazole-5-carboxamide (DPC423), a highly potent, selective, and orally bioavailable inhibitor of blood coagulation factor Xa (2001), J. Med. Chem., 44, 566-578.
[Choi-Sledeski 2003] Choi-Sledeski, Y.M.; Kearney, R.; Poli, G.; Pauls, H.; Gardner, C.; Gong, Y.; Becker, M.; Davis, R.; Spada, A.; Liang, G.; Chu, V.; Brown, K.; Collussi, D.; Leadley, R.Jr.; Rebello, S.; Moxey, P.; Morgan, S.; Bentley, R.; Kasiewski, C.; Maignan, S.; Guilloteau, J.P.; Mikol, V. Discovery of an orally efficacious inhibitor of coagulation factor Xa which incorporates a neutral P1 ligand (2003), J. Med. Chem., 46, 681-684.
[Nar 2001] Nar, H.; Bauer, M.; Schmid, A.; Stassen, J.M.; Wienen, W.; Priepke, H.W.M.; Kauffmann, I.K.; Ries, U.J.; Hauel, N.H. Structural basis for inhibition promiscuity of dual specific thrombin and factor Xa blood coagulation inhibitors (2001), Structure, 9, 29-37.
[Chu 2000] Chu, V.; Brown, K.; Colussi, D.; Choi, Y.M.; Green, D.; Pauls, H.W.; Spada, A.P.; Perrone, M.H.; Leadley, R.J.; Dunwiddie, C.T. In vitro characterization of a novel factor Xa inhibitor, RPR 130737 (2000), Thromb. Res., 99, 71-82.
[Fevig 2006] Fevig, J.M.; Cacciola, J.; Buriak, J.; Rossi, K.A.; Knabb, R.M.; Luettgen, J.M.; Wong, P.C.; Bai, S.A.; Wexler, R.R.; Lam, P.Y. Preparation of 1-(4-methoxyphenyl)-1H-pyrazolo[4,3-d]pyrimidin-7(6H)-ones as potent, selective and bioavailable inhibitors of coagulation factor Xa (2006), Bioorg. Med. Chem. Lett., 16, 3755-3760.
[Pinto 2006] Pinto, D.J.; Galemmo, R.A.; Quan, M.L.; Orwat, M.J.; Clark, C.; Li, R.; Wells, B.; Woerner, F.; Alexander, R.S.; Rossi, K.A.; Smallwood, A.; Wong, P.C.; Luettgen, J.M.; Rendina, A.R.; Knabb, R.M.; He, K.; Wexler, R.R.; Lam, P.Y. Discovery of potent, efficacious, and orally bioavailable inhibitors of blood coagulation factor Xa with neutral P1 moieties (2006), Bioorg. Med. Chem. Lett., 16, 5584-5589.
[Borensztajn 2007] Borensztajn, K.S.; Bijlsma, M.F.; Groot, A.P.; Brueggemann, L.W.; Versteeg, H.H.; Reitsma, P.H.; Peppelenbosch, M.P.; Spek, C.A. Coagulation factor Xa drives tumor cells into apoptosis through BH3-only protein Bim up-regulation (2007), Exp. Cell Res., 313, 2622-2633.
[Gould 2006] Gould, W.R.; McClanahan, T.B.; Welch, K.M.; Baxi, S.M.; Saiya-Cork, K.; Chi, L.; Johnson, T.R.; Leadley, R.J. Inhibitors of blood coagulation factors Xa and IIa synergize to reduce thrombus weight and thrombin generation in vivo and in vitro (2006), J. Thromb. Haemost., 4, 834-841.
[Qiao 2008] Qiao, J.X.; Cheney, D.L.; Alexander, R.S.; Smallwood, A.M.; King, S.R.; He, K.; Rendina, A.R.; Luettgen, J.M.; Knabb, R.M.; Wexler, R.R.; Lam, P.Y. Achieving structural diversity using the perpendicular conformation of alpha-substituted phenylcyclopropanes to mimic the bioactive conformation of ortho-substituted biphenyl P4 moieties: discovery of novel, highly potent inhibitors of Factor Xa (2008), Bioorg. Med. Chem. Lett., 18, 4118-4123.
[Nagata 2008] Nagata, T.; Nagamochi, M.; Kobayashi, S.; Komoriya, S.; Yoshino, T.; Kanno, H. Stereoselective synthesis and biological evaluation of 3,4-diaminocyclohexanecarboxylic acid derivatives as factor Xa inhibitors (2008), Bioorg. Med. Chem. Lett., 18, 4587-4592.
[Qiao 2009] Qiao, J.X.; King, S.R.; He, K.; Wong, P.C.; Rendina, A.R.; Luettgen, J.M.; Xin, B.; Knabb, R.M.; Wexler, R.R.; Lam, P.Y. Highly efficacious factor Xa inhibitors containing alpha-substituted phenylcycloalkyl P4 moieties (2009), Bioorg. Med. Chem. Lett., 19, 462-468.
[Chattopadhyay 2009] Chattopadhyay, R.; Iacob, R.; Sen, S.; Majumder, R.; Tomer, K.B.; Lentz, B.R. Functional and structural characterization of factor Xa dimer in solution (2009), Biophys. J., 96, 974-986.
[Noguchi 2008] Noguchi, T.; Tanaka, N.; Nishimata, T.; Goto, R.; Hayakawa, M.; Sugidachi, A.; Ogawa, T.; Asai, F.; Fujimoto, K. Cinnamyl derivatives: synthesis and factor Xa (FXa) inhibitory activities (2008), Chem. Pharm. Bull., 56, 758-770.
[Noguchi 2009] Noguchi, T.; Tanaka, N.; Nishimata, T.; Goto, R.; Hayakawa, M.; Sugidachi, A.; Ogawa, T.; Niitsu, Y.; Asai, F.; Ishizuka, T.; Fujimoto, K. Discovery of R-142086 as a factor Xa (FXa) inhibitor: syntheses and structure-activity relationships of cinnamyl derivatives (2009), Chem. Pharm. Bull., 57, 22-33.
[Abboud 2008] Abboud, M.A.; Needle, S.J.; Burns-Kurtis, C.L.; Valocik, R.E.; Koster, P.F.; Amour, A.J.; Chan, C.; Brown, D.; Chaudry, L.; Zhou, P.; Patikis, A.; Patel, C.; Pateman, A.J.; Young, R.J.; Watson, N.S.; Toomey, J.R. Antithrombotic potential of GW813893: a novel, orally active, active-site directed factor Xa inhibitor (2008), J. Cardiovasc. Pharmacol., 52, 66-71.
[Quan 2010] Quan, M.L.; Pinto, D.J.; Rossi, K.A.; Sheriff, S.; Alexander, R.S.; Amparo, E.; Kish, K.; Knabb, R.M.; Luettgen, J.M.; Morin, P.; Smallwood, A.; Woerner, F.J.; Wexler, R.R. Phenyltriazolinones as potent factor Xa inhibitors (2010), Bioorg. Med. Chem. Lett., 20, 1373-1377.
[de Candia 2009a] de Candia, M.; Lopopolo, G.; Altomare, C. Novel factor Xa inhibitors: a patent review (2009), Expert Opin. Ther. Pat., 19, 1535-1580.
[Imberti 2009] Imberti, D.; DallAsta, C.; Pierfranceschi, M.G. Oral factor Xa inhibitors for thromboprophylaxis in major orthopedic surgery: a review (2009), Intern. Emerg. Med., 4, 471-477.
[Steffel 2009] Steffel, J.; Luescher, T.F. Novel anticoagulants in clinical development: focus on factor Xa and direct thrombin inhibitors (2009), J. Cardiovasc. Med., 10, 616-623.
[de Candia 2009b] de Candia, M.; Liantonio, F.; Carotti, A.; De Cristofaro, R.; Altomare, C. Fluorinated benzyloxyphenyl piperidine-4-carboxamides with dual function against thrombosis: inhibitors of factor Xa and platelet aggregation (2009), J. Med. Chem., 52, 1018-1028.
[Young 2011] Young, R.J.; Adams, C.; Blows, M.; Brown, D.; Burns-Kurtis, C.L.; Chan, C.; Chaudry, L.; Convery, M.A.; Davies, D.E.; Exall, A.M.; Foster, G.; Harling, J.D.; Hortense, E.; Irvine, S.; Irving, W.R.; Jackson, S.; Kleanthous, S.; Pateman, A.J.; Patikis, A.N.; Roethka, T.J.; Senger, S.; Stelman, G.J.; Toomey, J.R. Structure and property based design of factor Xa inhibitors: pyrrolidin-2-ones with aminoindane and phenylpyrrolidine P4 motifs (2011), Bioorg. Med. Chem. Lett., 21, 1582-1587.
[Watson 2011] Watson, N.S.; Adams, C.; Belton, D.; Brown, D.; Burns-Kurtis, C.L.; Chaudry, L.; Chan, C.; Convery, M.A.; Davies, D.E.; Exall, A.M.; Harling, J.D.; Irvine, S.; Irving, W.R.; Kleanthous, S.; McLay, I.M.; Pateman, A.J.; Patikis, A.N.; Roethke, T.J.; Senger, S.; Stelman, G.J.; Toomey, J.R.; West, R.I.; Whittaker, C. The discovery of potent and long-acting oral factor Xa inhibitors with tetrahydroisoquinoline and benzazepine P4 motifs (2011), Bioorg. Med. Chem. Lett., 21, 1588-1592.
[Yoshikawa 2011] Yoshikawa, K.; Yoshino, T.; Yokomizo, Y.; Uoto, K.; Naito, H.; Kawakami, K.; Mochizuki, A.; Nagata, T.; Suzuki, M.; Kanno, H.; Takemura, M.; Ohta, T. Design, synthesis and SAR of novel ethylenediamine and phenylenediamine derivatives as factor Xa inhibitors (2011), Bioorg. Med. Chem. Lett., 21, 2133-2140.
[Pinto 2010] Pinto, D.; Smallheer, J.; Cheney, D.; Knabb, R.; Wexler, R. Factor Xa inhibitors: Next-generation antithrombotic agents (2010), J. Med. Chem., 53, 6243-6274.
[Henry 2014] Henry, B.L.; Desai, U.R. Sulfated low molecular weight lignins, allosteric inhibitors of coagulation proteinases via the heparin binding site, significantly alter the active site of thrombin and factor Xa compared to heparin (2014), Thromb. Res., 134, 1123-1129.
[Ilin 2019] Ilin, I.; Lipets, E.; Sulimov, A.; Kutov, D.; Shikhaliev, K.; Potapov, A.; Krysin, M.; Zubkov, F.; Sapronova, L.; Ataullakhanov, F.; Sulimov, V. New factor Xa inhibitors based on 1,2,3,4-tetrahydroquinoline developed by molecular modelling (2019), J. Mol. Graph. Model., 89, 215-224 .